G-protein coupled receptor 6 (gene GPR6, UniProt P46095, HMDBP07716, locus 6q21); also called Sphingosine 1-phosphate receptor GPR6

Organism: Homo sapiens
Location: Cell membrane; Multi-pass membrane protein (Probable)
General function: Involved in G-protein coupled receptor protein signaling pathway
Specific function: Orphan receptor with constitutive G(s) signaling activity that activate cyclic AMP. Promotes neurite outgrowth and blocks myelin inhibition in neurons
Domains: 7tm_1 (PF00001)

Associated metabolites
Calcium; Sphingosine

Gene Ontology
Component: integral to membrane; intrinsic to membrane; cell part; membrane part
Function: g-protein coupled receptor activity; molecular transducer activity; signal transducer activity; transmembrane receptor activity; receptor activity
Process: g-protein coupled receptor protein signaling pathway; cell surface receptor linked signaling pathway; signaling pathway; signaling

References
PMID 14574404, PMID 15489334, PMID 7832990, PMID 8530049, PMID 12220620, PMID 19059244, PMID 19286662